Type: protein
Organism: Homo sapiens

Targets:
[this protein] up-regulates the activity of GNA12 by binding. PMID 35302493
[this protein] up-regulates the activity of GNA13 by binding. PMID 37742189, PMID 35302493
[this protein] up-regulates the activity of GNA15 by binding. PMID 37742189, PMID 35302493
[this protein] up-regulates the activity of GNAI1 by binding. PMID 31160049, PMID 35302493
[this protein] up-regulates the activity of GNAI2 by binding. PMID 35302493
[this protein] up-regulates the activity of GNAL by binding. PMID 31160049
[this protein] up-regulates the activity of GNAO1 by binding. PMID 35302493, PMID 37742189
[this protein] up-regulates the activity of GNAS by binding. PMID 35302493, PMID 37742189, PMID 31160049
[this protein] up-regulates the activity of GNAZ by binding. PMID 35302493

Regulator: PTGER4
Identifier: P35408
Protein name: Prostaglandin E2 receptor EP4 subtype